Relations of Homo sapiens CLEC14A in Comparative Toxicogenomics Database, through Pathway Commons

CLEC14A is affected by aflatoxin B1 [PMID 27153756]; arsenite(3-) [PMID 23974009]; benzo[a]pyrene [PMID 27901495]; bisphenol A [PMID 29275510, 30816183, 32145629, 32528016, 34947998]; cobalt dichloride [PMID 19320972]; fonofos [PMID 22847954]; parathion [PMID 22847954]; terbufos [PMID 22847954]; valproic acid [PMID 29154799].